# Breast Cancer, Familial
Organism: Homo sapiens
Source: DisGeNet, disease

Members (38):
ABRAXAS1, AKT1, ATM, BARD1, BRCA1, BRCA2, BRIP1, CDH1, CHEK1, CHEK2, EPCAM, ESR1, GEN1, KLLN, MCPH1, MLH1, MRE11, MSH2, MSH6, MUTYH, NBN, PALB2, PIK3CA, PMS2, PPM1D, PTEN, RAD50, RAD51, RAD51C, RAD51D, RAD54L, RECQL, RINT1, RRAS2, SLC67A1, SLX4, STK11, XRCC2